Organism: Legionella pneumophila subsp. pneumophila (strain Philadelphia 1 / ATCC 33152 / DSM 7513)

Member: Thymidylate synthase, gene thyA (lpg2868), UniProt Q5ZRL3, EC 2.1.1.45
  dUMP + (6R)-5,10-methylene-5,6,7,8-tetrahydrofolate = 7,8-dihydrofolate + dTMP [RHEA:12104]
  Location: Cytoplasm
  Function: Catalyzes the reductive methylation of 2'-deoxyuridine-5'-monophosphate (dUMP) to 2'-deoxythymidine-5'-monophosphate (dTMP) while utilizing 5,10-methylenetetrahydrofolate (mTHF) as the methyl donor and reductant in the reaction, yielding dihydrofolate (DHF) as a by-product. This enzymatic reaction provides an intracellular de novo source of dTMP, an essential precursor for DNA biosynthesis.
  Evidence for the pathway: by sequence model

Pathway: dTTP biosynthesis (pyrimidine metabolism) in Legionella pneumophila subsp. pneumophila (strain Philadelphia 1 / ATCC 33152 / DSM 7513).
